Organism: Thermus thermophilus (strain ATCC 27634 / DSM 579 / HB8)

Sub-pathway: D-glyceraldehyde 3-phosphate and acetaldehyde from 2-deoxy-alpha-D-ribose 1-phosphate
Step 2 of 2: Deoxyribose-phosphate aldolase, gene deoC (TTHA1186), UniProt Q5SJ28, EC 4.1.2.4
  2-deoxy-D-ribose 5-phosphate = D-glyceraldehyde 3-phosphate + acetaldehyde [RHEA:12821]
  Location: Cytoplasm
  Function: Catalyzes a reversible aldol reaction between acetaldehyde and D-glyceraldehyde 3-phosphate to generate 2-deoxy-D-ribose 5-phosphate.
  Evidence for the pathway: by sequence model

Pathway: 2-deoxy-D-ribose 1-phosphate degradation (carbohydrate degradation) in Thermus thermophilus (strain ATCC 27634 / DSM 579 / HB8).
